Drug: Xylose (USP)
KEGG drug D06346
Also called: D-Xylose; Xylo-Pfan (TN)

## Properties
  Formula: C5H10O5
  Exact mass: 150.0528
  Mol weight: 150.13

## Efficacy
  Diagnostic aid (intestinal function determination)

## Comment
  Same as: C00181

## Cross-references
  CAS: 58-86-6
  PubChem: 47208003
  PDB-CCD: XYP[PDBj] XYS[PDBj]
  LigandBox: D06346
  NIKKAJI: J2.806A
